MNXR185327: reaction in the MetaNetX namespace

Reaction: 11alpha,30-dihydroxy-beta-amyrin + Flavin + H2O = 30-hydroxy-beta-amyrin + Reduced flavin + O2
Not balanced or not checked.
Compounds:
- 11alpha,30-dihydroxy-beta-amyrin (MNXM13976; metacycM:CPD-13669), C30H50O3, charge 0, SMILES CC1(C)C2CC[C@]3(C)C([C@H](O)C=C4C5C[C@@](C)(CO)CC[C@]5(C)CC[C@]43C)[C@@]2(C)CC[C@@H]1O
- Flavin (MNXM729101; seedM:cpd11630), C12H9N4O2*, charge 0, SMILES [*]N1C2=CC(C)=C(C)C=C2N=C2C(=O)NC(=O)N=C21
- H2O (WATER; mnx:WATER), H2O, charge 0, SMILES [H]O[H]
- 30-hydroxy-beta-amyrin (MNXM14644; metacycM:CPD-13668), C30H50O2, charge 0, SMILES CC1(C)C2CC[C@]3(C)C(CC=C4C5C[C@@](C)(CO)CC[C@]5(C)CC[C@]43C)[C@@]2(C)CC[C@@H]1O
- Reduced flavin (MNXM728242; seedM:cpd21035), C12H11N4O2*, charge 0, SMILES [*]N1C2=CC(C)=C(C)C=C2NC2C(=O)NC(=O)N=C21
- O2 (MNXM735438; chebi:15379), O2, charge 0, SMILES O=O

The same reaction in each source database:
- ModelSEED rxn43717: O2 + Reduced flavin + 30-hydroxy-beta-amyrin = H2O + H+ + Flavin + 11alpha,30-dihydroxy-beta-amyrin
